Reduced_model (GINsim logical model, repository yitong-sun/BI8040_2020)

Publication: PMID 15077139, PMID 17301840

The proposed model is recapitulating our understanding of cell fate decision between survival (with NF-kB activation), apoptosis (with Casp3 activation) and non-apoptotic ell death, including the main actors involved in these process.

Warning: This model is generic and does not intend to be exhaustive but gives a first simplified and basic overview of the processes leading to the different cell fates.

The idea of this model is based on several comments read in articles. Among them:
- Intensity of insult might be at the origin or either apoptosis or necrosis (Chiarugi A., 2005, FASEB, 19 (13): 1783-8)
- The decision to trigger apoptosis or necrosis does not depend on one single commitment point but rather a series of subroutines deciding at different points how to die (Nicotera P, Melino G., 2004, Oncogene, 23 (16): 2757-65)
- "Complex II only initiates apoptosis when complex-I mediated activation of NFkB is too low to induce sufficient levels of antiapoptotic proteins such as XIAP and FLIPL" (Festjens et al. 2007, Cell death Diff)
- ...


Species
- FASL: levels 0-1; fixed
- TNF: levels 0-1; fixed
- FADD: levels 0-1; fixed
- RIP1: levels 0-1
- NFkB: levels 0-1
- CASP8: levels 0-1
- ROS: levels 0-1
- ATP: levels 0-1
- MPT: levels 0-1
- MOMP: levels 0-1
- cIAP: levels 0-1
- CASP3: levels 0-1
- NonACD: levels 0-1
- Apoptosis: levels 0-1
- Survival: levels 0-1

Logical rules
- RIP1: level 1 if active inputs are exactly {TNF}; level 1 if active inputs are exactly {TNF, FADD}; level 1 if active inputs are exactly {FASL, FADD}; level 1 if active inputs are exactly {FASL, TNF}; level 1 if active inputs are exactly {FASL, TNF, FADD}; otherwise 0
   inputs: FADD (activates), CASP8 (inhibits), FASL (activates), TNF (activates)
- NFkB: level 1 if active inputs are exactly {RIP1, cIAP}; otherwise 0
   inputs: CASP3 (inhibits), cIAP (activates), RIP1 (activates)
- CASP8: level 1 if active inputs are exactly {CASP3}; level 1 if active inputs are exactly {FADD, CASP3}; level 1 if active inputs are exactly {TNF, CASP3}; level 1 if active inputs are exactly {TNF, FADD}; level 1 if active inputs are exactly {TNF, FADD, CASP3}; level 1 if active inputs are exactly {FASL, CASP3}; level 1 if active inputs are exactly {FASL, TNF, CASP3}; level 1 if active inputs are exactly {FASL, FADD}; level 1 if active inputs are exactly {FASL, FADD, CASP3}; level 1 if active inputs are exactly {FASL, TNF, FADD}; level 1 if active inputs are exactly {FASL, TNF, FADD, CASP3}; otherwise 0
   inputs: FADD (activates), NFkB (inhibits), CASP3 (activates), FASL (activates), TNF (activates)
- ROS: level 1 if active inputs are exactly {MPT}; level 1 if active inputs are exactly {RIP1}; level 1 if active inputs are exactly {RIP1, MPT}; otherwise 0
   inputs: NFkB (inhibits), MPT (activates), RIP1 (activates)
- ATP: level 1 if active inputs are exactly {}; otherwise 0
   inputs: MPT (inhibits)
- MPT: level 1 if active inputs are exactly {ROS}; otherwise 0
   inputs: ROS (activates), NFkB (inhibits)
- MOMP: level 1 if active inputs are exactly {MPT}; level 1 if active inputs are exactly {CASP8}; level 1 if active inputs are exactly {CASP8, MPT}; level 1 if active inputs are exactly {NFkB, MPT}; level 1 if active inputs are exactly {NFkB, CASP8, MPT}; otherwise 0
   inputs: NFkB (inhibits), CASP8 (activates), MPT (activates)
- cIAP: level 1 if active inputs are exactly {cIAP}; level 1 if active inputs are exactly {NFkB}; level 1 if active inputs are exactly {NFkB, cIAP}; otherwise 0
   inputs: NFkB (activates), cIAP (activates), MOMP (inhibits)
- CASP3: level 1 if active inputs are exactly {ATP, MOMP}; otherwise 0
   inputs: ATP (activates), MOMP (activates)
- NonACD: level 1 if active inputs are exactly {}; otherwise 0
   inputs: ATP (inhibits)
- Apoptosis: level 1 if active inputs are exactly {CASP3}; otherwise 0
   inputs: CASP3 (activates)
- Survival: level 1 if active inputs are exactly {NFkB}; otherwise 0
   inputs: NFkB (activates)